Two schematic pathway figures of “Betalain biosynthesis” and “Flavone and flavonol biosynthesis”: (a) Effect of drought stress on the expression of genes associated with betaine
Whole-Transcriptome Sequence Analysis of Verbena bonariensis in Response to Drought Stress. Bei Wang, et al. Int J Mol Sci. 2018 Jun;19(6):1751. PMC6032440, F9

Two schematic pathway figures of “Betalain biosynthesis” and “Flavone and flavonol biosynthesis”: (a) Effect of drought stress on the expression of genes associated with betaine. (b) Luteolin and quercetin metabolism.
